Inner medullary AKAP-signaling complex
Organism: Rattus norvegicus
Source: CORUM 5.0

Subunits:
- Akap2
- Ppp3ca
- Prkar2a
- Prkcz